MELTF (Homo sapiens): relations recorded in Comparative Toxicogenomics Database
This database curates links between chemicals and genes. Its gene-to-gene pairs are inferred by rule, often only because both genes are linked to the same chemical, so the cited papers may not show a direct effect.

MELTF has its expression controlled by NOG [PMID 27188386]; TGFB1 [PMID 30165855].
MELTF is affected by 17beta-estradiol [PMID 30165855]; O-methyleugenol [PMID 32234424]; Phosphorus [PMID 17715259]; T-2 toxin [PMID 31863870]; all-trans-retinoic acid [PMID 23724009, 23830798]; aristolochic acid A [PMID 33212167]; benzene [PMID 19162166]; benzo[a]pyrene [PMID 27901495, 32234424]; calcitriol [PMID 16002434, 26485663]; cisplatin [PMID 27392435]; curcumin [PMID 17198877]; dorsomorphin [PMID 27188386]; doxorubicin [PMID 29803840, 30031762]; entinostat [PMID 27188386]; formaldehyde [PMID 23649840, 27905399]; mercury dibromide [PMID 26272509, 27188386]; methyl methanesulfonate [PMID 23649840]; methylarsonous acid [PMID 23487506]; methylmercury chloride [PMID 28001369]; nickel atom [PMID 24768652, 25583101]; nickel sulfate [PMID 22714537]; paracetamol [PMID 22230336, 26690555, 33387578, 34724096]; paricalcitol [PMID 17715259]; phenylmercury acetate [PMID 26272509, 27188386]; sodium arsenite [PMID 28589171, 29301061].
MELTF is affected by sunitinib [PMID 31533062]; trichostatin A [PMID 26705709, 27188386]; valproic acid [PMID 19101580, 23179753, 24383497, 25979313, 26272509, 27188386 and 1 more].